(S)-allantoin degradation in Azotobacter vinelandii (strain DJ / ATCC BAA-1303)

Class: Nitrogen metabolism

Member: Ureidoglycolate lyase, gene allA (Avin_21100), UniProt C1DFA8, EC 4.3.2.3
  (S)-ureidoglycolate = urea + glyoxylate [RHEA:11304]
  Cofactors: Ni(2+)
  Function: Catalyzes the catabolism of the allantoin degradation intermediate (S)-ureidoglycolate, generating urea and glyoxylate. Involved in the utilization of allantoin as nitrogen source.
  Evidence for the pathway: by sequence model
